Compound: Anhwiedelphinine
KEGG compound C08657

[Properties]
* Formula: C35H44N2O10
* Exact mass: 652.2996
* Mol weight: 652.73

[Classification]
* Phytochemical compounds > Alkaloids > Alkaloids derived by amination reactions > Terpenoid alkaloids

[Cross-references]
* CAS: 102503-60-6
* PubChem: 10850
* KNApSAcK: C00001613
* NIKKAJI: J492.836I
